Pathway figure: Proposed mechanistic model of Rebamipide’s therapeutic and preventive actions in MASLD
Paper: Rebamipide Reprograms Hepatic Networks to Prevent and Reverse Metabolic-Dysfunction-Associated Steatotic Liver Disease: Multi-Omics Insights and Histological Validation. Hebatallah H. Abo Nahas, et al. Pharmaceuticals (Basel). 2026 Apr;19(4). PMC13119257, F13
Automatic matches of the figure's words to Homo sapiens gene names (unchecked): ACTN4, PNPLA3, MTTP, APOB

Caption: Proposed mechanistic model of Rebamipide’s therapeutic and preventive actions in MASLD. Schematic representation illustrating Rebamipide’s multi-layered mode of action in MHFD-induced liver injury, including sequential activation of xenobiotic detoxification, mitochondrial defense and protein import pathways, and lipid mobilization and export mechanisms. This coordinated metabolic reprogramming underlies Rebamipide’s dual role in preventing MASLD onset and reversing established steatosis, highlighting its potential as a repurposable therapeutic for metabolic liver disease
